Phosphatidylinositol metabolism in Mus musculus (Mouse)

Class: Phospholipid metabolism

Member: Phospholipase DDHD1, gene Ddhd1, UniProt Q80YA3, EC 3.1.1.111, 3.1.1.32, 3.1.1.118
  a 1,2-diacyl-sn-glycero-3-phosphate + H2O => a 2-acyl-sn-glycerol 3-phosphate + a fatty acid + H(+) [RHEA:44648] PMID:30221923
  a 1,2-diacyl-sn-glycero-3-phospho-(1D-myo-inositol) + H2O => a 2-acyl-sn-glycero-3-phospho-D-myo-inositol + a fatty acid + H(+) [RHEA:35263] PMID:30221923, PMID:37189713
  1-octadecanoyl-2-(5Z,8Z,11Z,14Z-eicosatetraenoyl)-sn-glycero-3-phospho-(1D-myo-inositol) + H2O => 2-(5Z,8Z,11Z,14Z-eicosatetraenoyl)-sn-glycero-3-phospho-(1D-myo-inositol) + octadecanoate + H(+) [RHEA:73967] PMID:30221923
  a 1-acyl-2-(5Z,8Z,11Z,14Z-eicosatetraenoyl)-sn-glycero-3-phospho-(1D-myo-inositol) + H2O => 2-(5Z,8Z,11Z,14Z-eicosatetraenoyl)-sn-glycero-3-phospho-(1D-myo-inositol) + a fatty acid + H(+) [RHEA:73971] PMID:30221923
  1,2-dihexadecanoyl-sn-glycero-3-phospho-(1D-myo-inositol) + H2O => 2-hexadecanoyl-sn-glycero-3-phospho-(1D-myo-inositol) + hexadecanoate + H(+) [RHEA:66708] PMID:30221923
  a 1-acyl-2-(5Z,8Z,11Z,14Z)-eicosatetraenoyl-sn-glycero-3-phosphate + H2O => 2-(5Z,8Z,11Z,14Z-eicosatetraenoyl)-sn-glycero-3-phosphate + a fatty acid + H(+) [RHEA:73975] PMID:30221923, PMID:37189713
  1-(9Z-octadecenoyl)-2-(7Z,10Z,13Z,16Z,19Z-docosapentaenoyl)-sn-glycero-3-phospho-1D-myo-inositol + H2O => 2-(7Z,10Z,13Z,16Z,19Z-docosapentaenoyl)-sn-glycero-3-phospho-1D-myo-inositol + (9Z)-octadecenoate + H(+) [RHEA:76971] PMID:37189713
  1-(9Z-octadecenoyl)-2-(5Z,8Z,11Z,14Z-eicosatetraenoyl)-sn-glycero-3-phospho-1D-myo-inositol + H2O => 2-(5Z,8Z,11Z,14Z-eicosatetraenoyl)-sn-glycero-3-phospho-(1D-myo-inositol) + (9Z)-octadecenoate + H(+) [RHEA:76975] PMID:37189713
  1,2-di-(9Z-octadecenoyl)-sn-glycero-3-phospho-1D-myo-inositol + H2O => 2-(9Z-octadecenoyl)-sn-glycero-3-phospho-1D-myo-inositol + (9Z)-octadecenoate + H(+) [RHEA:76979] PMID:37189713
  1-(9Z-octadecenoyl)-2-(8Z,11Z,14Z-eicosatrienoyl)-sn-glycero-3-phospho-1D-myo-inositol + H2O => 2-(8Z,11Z,14Z-eicosatrienoyl)-sn-glycero-3-phospho-1D-myo-inositol + (9Z)-octadecenoate + H(+) [RHEA:76983] PMID:37189713
  1,2-di-(9Z-octadecenoyl)-sn-glycero-3-phosphate + H2O => 2-(9Z-octadecenoyl)-sn-glycero-3-phosphate + (9Z)-octadecenoate + H(+) [RHEA:45128] PMID:30221923
  1-hexadecanoyl-2-(9Z-octadecenoyl)-sn-glycero-3-phosphate + H2O => 2-(9Z-octadecenoyl)-sn-glycero-3-phosphate + hexadecanoate + H(+) [RHEA:40943] PMID:30221923
  1-hexadecanoyl-2-(9Z-octadecenoyl)-sn-glycero-3-phospho-L-serine + H2O => 2-(9Z-octadecenoyl)-sn-glycero-3-phospho-L-serine + hexadecanoate + H(+) [RHEA:43968] PMID:30221923
  1,2-di-(5Z,8Z,11Z,14Z)-eicosatetraenoyl-sn-glycero-3-phosphate + H2O => 2-(5Z,8Z,11Z,14Z-eicosatetraenoyl)-sn-glycero-3-phosphate + (5Z,8Z,11Z,14Z)-eicosatetraenoate + H(+) [RHEA:74159]
  1-octadecanoyl-2-(5Z,8Z,11Z,14Z-eicosatetraenoyl)-sn-glycero-3-phosphate + H2O => 2-(5Z,8Z,11Z,14Z-eicosatetraenoyl)-sn-glycero-3-phosphate + octadecanoate + H(+) [RHEA:74163]
  a 1,2-diacyl-sn-glycero-3-phospho-L-serine + H2O => a 2-acyl-sn-glycero-3-phospho-L-serine + a fatty acid + H(+) [RHEA:42212] PMID:30221923
  a 1,2-diacyl-sn-glycero-3-phosphocholine + H2O => a 2-acyl-sn-glycero-3-phosphocholine + a fatty acid + H(+) [RHEA:18689]
  1,2-di-(9Z-octadecenoyl)-sn-glycero-3-phosphocholine + H2O => (9Z-octadecenoyl)-sn-glycero-3-phosphocholine + (9Z)-octadecenoate + H(+) [RHEA:38699] PMID:37832604
  a 1,2-diacyl-sn-glycero-3-phosphoethanolamine + H2O => a 2-acyl-sn-glycero-3-phosphoethanolamine + a fatty acid + H(+) [RHEA:44408]
  a 1,2-diacyl-sn-glycero-3-phospho-(1'-sn-glycerol) + H2O => 2-acyl-sn-glycero-3-phospho-(1'-sn-glycerol) + a fatty acid + H(+) [RHEA:67428] PMID:30221923
  1-hexadecanoyl-2-(9Z-octadecenoyl)-sn-glycero-3-phospho-(1'-sn-glycerol) + H2O => 2-(9Z-octadecenoyl)-sn-glycero-3-phospho-(1'-sn-glycerol) + hexadecanoate + H(+) [RHEA:74103] PMID:30221923
  1-acyl-2-(5Z,8Z,11Z,14Z-eicosatetraenoyl)-sn-glycero-3-phosphocholine + H2O => 2-(5Z,8Z,11Z,14Z)-eicosatetraenoyl-sn-glycero-3-phosphocholine + a fatty acid + H(+) [RHEA:74247]
  1-acyl-2-(5Z,8Z,11Z,14Z)-eicosatetraenoyl-sn-glycero-3-phosphoethanolamine + H2O => 2-(5Z,8Z,11Z,14Z)-eicosatetraenoyl-sn-glycero-3-phosphoethanolamine + a fatty acid + H(+) [RHEA:74251]
  Location: Cytoplasm
  Function: Phospholipase A1 (PLA1) that hydrolyzes ester bonds at the sn-1 position of glycerophospholipids producing a free fatty acid and a lysophospholipid (Probable) (PubMed:30221923). Prefers phosphatidate (1,2-diacyl-sn-glycero-3-phosphate, PA) as substrate in vitro, but can efficiently hydrolyze phosphatidylinositol (1,2-diacyl-sn-glycero-3-phospho-(1D-myo-inositol), PI), as well as a range of other glycerophospholipid substrates such as phosphatidylcholine (1,2-diacyl-sn-glycero-3-phosphocholine, PC), phosphatidylethanolamine (1,2-diacyl-sn-glycero-3-phosphoethanolamine, PE), phosphatidylserine (1,2-diacyl-sn-glycero-3-phospho-L-serine, PS) and phosphatidylglycerol (1,2-diacyl-sn-glycero-3-phospho-(1'-sn-glycerol), PG) (Probable) (PubMed:30221923). Involved in the regulation of the endogenous content of polyunsaturated PI and PS lipids in the nervous system (PubMed:30221923). Changes in these lipids extend to downstream metabolic products like PI phosphates PIP and PIP2, which play fundamental roles in cell biology (PubMed:30221923). Regulates mitochondrial morphology (PubMed:24599962). These dynamic changes may be due to PA hydrolysis at the mitochondrial surface (PubMed:24599962). May play a regulatory role in spermatogenesis or sperm function (PubMed:24599962).
  Evidence for the pathway: curator inference (PMID:37189713)
Member: Inositol hexakisphosphate kinase 2, gene Ip6k2, UniProt Q80V72, EC 2.7.4.-
  1D-myo-inositol hexakisphosphate + ATP = 5-diphospho-1D-myo-inositol 1,2,3,4,6-pentakisphosphate + ADP [RHEA:12793]
  Location: Nucleus
  Function: Converts inositol hexakisphosphate (InsP6) to diphosphoinositol pentakisphosphate (InsP7/PP-InsP5) (By similarity). May play a role in the regulation of Na(+)-dependent phosphate cotransport, possibly via its role in diphosphoinositol pentakisphosphate (InsP7/PP-InsP5) biosynthesis (By similarity).
  Evidence for the pathway: by similarity
Member: Inositol polyphosphate multikinase, gene Ipmk, UniProt Q7TT16, EC 2.7.1.140, 2.7.1.151, 2.7.1.153
  1D-myo-inositol 1,4,5-trisphosphate + 2 ATP = 1D-myo-inositol 1,3,4,5,6-pentakisphosphate + 2 ADP + 2 H(+) [RHEA:32359] PMID:15939867
  1D-myo-inositol 1,3,4,6-tetrakisphosphate + ATP = 1D-myo-inositol 1,3,4,5,6-pentakisphosphate + ADP + H(+) [RHEA:12717]
  1-octadecanoyl-2-(5Z,8Z,11Z,14Z)-eicosatetraenoyl-sn-glycero-3-phospho-1D-myo-inositol 4,5-bisphosphate + ATP = 1-octadecanoyl-2-(5Z,8Z,11Z,14Z-eicosatetraenoyl)-sn-glycero-3-phospho-(1D-myo-inositol 3,4,5-triphosphate) + ADP + H(+) [RHEA:43396]
  a 1,2-diacyl-sn-glycero-3-phospho-(1D-myo-inositol-4,5-bisphosphate) + ATP => a 1,2-diacyl-sn-glycero-3-phospho-(1D-myo-inositol-3,4,5-trisphosphate) + ADP + H(+) [RHEA:21292]
  1D-myo-inositol 1,4,5,6-tetrakisphosphate + ATP = 1D-myo-inositol 1,3,4,5,6-pentakisphosphate + ADP + H(+) [RHEA:11856]
  Cofactors: Mg(2+)
  Location: Nucleus
  Evidence for the pathway: experimental (PMID:15939867)
